Regulon: S15 regulon
Species: Streptococcus suis 05ZYH33
Database: RegPrecise 3
Biological process: Ribosome biogenesis
Regulator family: RF00114
Regulog: S15 - Streptococcaceae
Regulator type: RNA regulatory element
Size: 1 genes in 1 operons
Method: comparative genomics reconstruction; positions are relative to the first gene's start codon

Regulated operons:
- rpsO. Element: AGCTTTTTCTTGAGT... at -70 (score 21.1). Genes: rpsO (SSU05_1934): SSU ribosomal protein S15p (S13e).
